Enzyme: 2-alkyl-3-oxoalkanoate reductase
EC 1.1.1.412
Class: Oxidoreductases > Acting on the CH-OH group of donors > With NAD+ or NADP+ as acceptor
Systematic name: (2R,3S)-2-alkyl-3-hydroxyalkanoate:NADP+ oxidoreductase
Also called: oleD (gene name)

Reaction:
a (2R,3S)-2-alkyl-3-hydroxyalkanoate + NADP+ = an (R)-2-alkyl-3-oxoalkanoate + NADPH + H+

Reactions in KEGG:
(2R,3S)-2-Alkyl-3-hydroxyalkanoate + NADP+ <=> (R)-2-Alkyl-3-oxoalkanoate + NADPH + H+ (R11774)

Substrates:
(2R,3S)-2-alkyl-3-hydroxyalkanoate; NADP+

Products:
(R)-2-alkyl-3-oxoalkanoate; NADPH; H+

Comment:
The enzyme, found in certain bacterial species, is part of a pathway for the production of olefins.

Orthologs:
2-alkyl-3-oxoalkanoate reductase (oleD, K22320)

History:
EC 1.1.1.412 created 2017

References:
Bonnett SA et al. Functional characterization of an NADPH dependent 2-alkyl-3-ketoalkanoic acid reductase involved in olefin biosynthesis in Stenotrophomonas maltophilia. Biochemistry 50:9633-40 (2011) PMID:21958090
